Target: PLSCR2
Organism: Homo sapiens
Identifier: Q9NRY7
Protein name: Phospholipid scramblase 2

Regulation collected from pathway and interaction resources:
1. SLPI (Antileukoproteinase) acts on PLSCR2 [Baccin2019; PMID 19333378]
2. AR (Androgen receptor) regulates transcription of PLSCR2 [HTRIdb; PMID 20610535]
3. GATA2 (Endothelial transcription factor GATA-2) induces transcription of PLSCR2 [DoRothEA-A, HOCOMOCO, JASPAR, ORegAnno, DoRothEA confidence A; PMID 22951020]

Intercellular roles and location: intracellular, receptor, transmembrane